MNXR201675: reaction in the MetaNetX namespace

Reaction: (S)-carnitine [side 1] + Na(+) [side 1] = (S)-carnitine [side 2] + Na(+) [side 2]
Mass and charge balanced. Transport between compartments.
Compounds:
- (S)-carnitine (MNXM1105736; chebi:11060), C7H15NO3, charge 0, SMILES C[N+](C)(C)C[C@@H](O)CC(=O)[O-]
- Na(+) (MNXM27; chebi:29101), Na, charge 1, SMILES [Na+]

The same reaction in each source database:
- Rhea 72095: (S)-carnitine(out) + Na(+)(out) = (S)-carnitine(in) + Na(+)(in)
- VMH CRNCT2te: Sodium [cytosol] + L-Carnitine [cytosol] => Sodium [extracellular] + L-Carnitine [extracellular]
- VMH CRNtuNa: Sodium [extracellular] + L-Carnitine [extracellular] => Sodium [cytosol] + L-Carnitine [cytosol]
